Pathway figure: Identification of circRNA–miRNA–mRNA networks contributes to explore underlying pathogenesis and therapy strategy of gastric cancer
Paper: Identification of circRNA–miRNA–mRNA networks contributes to explore underlying pathogenesis and therapy strategy of gastric cancer. Zhijie Dong, et al. J Transl Med. 2021;19:226. PMC8161999, F6
Automatic matches of the figure's words to Homo sapiens gene names (unchecked): POLE, SI, FAS, CD4, CD19, SYK, PC, TRADD, DAO, DAXX, APP, APMAP, HP, TSC2, BAD, NEB, MAX, MAFK, RBL2, EBP, MEI1, MYB

Caption: Pathway analysis and visualization of 320 target genes. The top two enriched pathways: A MAPK signaling pathway; B PI3K-AKT signaling pathway
